Caption: Saccadic eye movements are supported by a distributed network of cortical andsubcortical regions. Saccades are initiated by direct signals sent from the parietal or frontal eye fields (PEFs or FEFs) to the superior colliculus (SC), which drives the oculomotor network (ON) in the brainstem. An indirect “gating” circuit arising from the FEFs and dorsolateral prefrontal cortex (DLPFC) projects via the basal ganglia (caudate nucleus, globus pallidus [GP], and subthalamic nucleus [STN]) to the substantia nigra pars reticulata (SNr). The SNr inhibits the SC, preventing saccade generation. To switch off this inhibition, when the FEFs and other frontal structures are activated before a saccade, the caudate nucleus is activated, which, in turn,hibits the SNr via an inhibitory pathway.
Paper: An unusual presentation of convergence insufficiency in a patient with Parkinson's disease stimulated by deep brain stimulation. Rayan Abou Khzam, et al. Am J Ophthalmol Case Rep. 2022 Jun;26:101531. PMC9058585, F1
Pathway figure: An unusual presentation of convergence insufficiency in a patient with Parkinson's disease stimulated by deep brain stimulation
